OR2Z1 (Homo sapiens): relations recorded in Comparative Toxicogenomics Database

OR2Z1 is affected by Resveratrol [PMID 23557933]; benzo[a]pyrene [PMID 27901495]; cadmium atom [PMID 35301059].